Regulated entity: MC5R
Type: protein
Organism: Homo sapiens
Identifier: P33032
Protein name: Melanocortin receptor 5

Curated causal relations that act on it:
Corticotropin (Pro-opiomelanocortin) up-regulates the activity of MC5R by binding.
  Evidence (PMID 20371771; Homo sapiens, brain): The melanocortin (MC) receptor family consists of five Gs-coupled receptors that control various physiological functions in response to four distinct agonists, adrenocorticotropic hormone (ACTH, also known as corticotrophin) and alpha, beta, and gamma melanocyte-stimulating hormone (MSH), which are derived from the proopiomelanocortin precursor protein, and two inverse agonists, agouti and agouti-related proteins

POMC (Pro-opiomelanocortin) up-regulates the activity of MC5R by binding.
  Evidence (PMID 20371771; Homo sapiens, brain): The melanocortin (MC) receptor family consists of five Gs-coupled receptors that control various physiological functions in response to four distinct agonists, adrenocorticotropic hormone (ACTH, also known as corticotrophin) and alpha, beta, and gamma melanocyte-stimulating hormone (MSH), which are derived from the proopiomelanocortin precursor protein, and two inverse agonists, agouti and agouti-related proteins

POMC (Pro-opiomelanocortin) up-regulates MC5R by binding.
  Evidence (PMID 11785979; Homo sapiens, HEK-293 cell): The purpose of this study was to identify the peptide that functions as a natural ligand at the mc5r in the skin. alpha-msh, acth1-39, acth1-17, acth1-10, and acth4-10 all increased the production of camp in hek293 cells transfected with the mouse mc5r. alpha-msh and acth1-17 were the most potent in this respect. In addition, all peptides stimulated a rapid and transient increase in [ca(2+)](i).

MSH release-inhibiting hormone (small molecule) up-regulates the activity of MC5R by chemical activation.
  Evidence (PMID 31160049; Homo sapiens, HEK-293A cell; Ligand-GPCR dataset): Here we systematically quantified ligand-induced interactions between 148 GPCRs and all 11 unique G alpha subunit C-termini. For each receptor, we probed chimeric G alpha subunit activation via a transforming growth factor-alpha (TGF alpha) shedding response in HEK293 cells lacking endogenous Gq/11- and G12/13- signaling.   We defined positive coupling if any member of the subfamily scored LogRAi ≥ -1 and negative coupling if all of the members scored LogRAi < -1 (Figure 3A-B). ROC analysis gives AUC = 0.78 (Figure S4A) when considering high-confidence known coupling data and suggested a threshold of LogRAi ≥ -1.0 for defining true couplings.   The score associated to this interaction has a LogRAi ≥ -1.0.

AGRP (Agouti-related protein) down-regulates the activity of MC5R by binding.
  Evidence (PMID 20371771; Homo sapiens, brain): The melanocortin (MC) receptor family consists of five Gs-coupled receptors that control various physiological functions in response to four distinct agonists, adrenocorticotropic hormone (ACTH, also known as corticotrophin) and alpha, beta, and gamma melanocyte-stimulating hormone (MSH), which are derived from the proopiomelanocortin precursor protein, and two inverse agonists, agouti and agouti-related proteins

ASIP (Agouti-signaling protein) down-regulates the activity of MC5R by binding.
  Evidence (PMID 20371771; Homo sapiens, brain): The melanocortin (MC) receptor family consists of five Gs-coupled receptors that control various physiological functions in response to four distinct agonists, adrenocorticotropic hormone (ACTH, also known as corticotrophin) and alpha, beta, and gamma melanocyte-stimulating hormone (MSH), which are derived from the proopiomelanocortin precursor protein, and two inverse agonists, agouti and agouti-related proteins

MRAP (Melanocortin-2 receptor accessory protein) down-regulates the activity of MC5R by binding.
  Evidence (PMID 19329486; Cricetulus griseus, CHO cell): We report that MRAP and MRAP2 can interact with all 5 MCRs. This interaction results in MC2R surface expression and signaling. In contrast, MRAP and MRAP2 can reduce MC1R, MC3R, MC4R, and MC5R responsiveness to [Nle4,D-Phe7]alpha-melanocyte-stimulating hormone (NDP-MSH). MRAP and MRAP2 can reduce the surface expression of MC4R and also the signaling of this receptor. we observed a significant decrease in the cell-surface expression of MC4R and MC5R in the presence of MRAP and MRAP2. It is interesting that MRAP and MRAP2 have opposite effects in the modulation of different MCR family members.

MRAP2 (Melanocortin-2 receptor accessory protein 2) down-regulates the activity of MC5R by binding.
  Evidence (PMID 19329486; Cricetulus griseus, CHO cell): We report that MRAP and MRAP2 can interact with all 5 MCRs. This interaction results in MC2R surface expression and signaling. In contrast, MRAP and MRAP2 can reduce MC1R, MC3R, MC4R, and MC5R responsiveness to [Nle4,D-Phe7]alpha-melanocyte-stimulating hormone (NDP-MSH). MRAP and MRAP2 can reduce the surface expression of MC4R and also the signaling of this receptor. we observed a significant decrease in the cell-surface expression of MC4R and MC5R in the presence of MRAP and MRAP2. It is interesting that MRAP and MRAP2 have opposite effects in the modulation of different MCR family members.